PD 150606
Mus musculus, Comparative Toxicogenomics Database, MeSH C100442

Interactions in context:
- PD 150606 inhibits the reaction [Arsenic Trioxide results in increased expression of CAPN1 protein] (PMID 27461142)
- PD 150606 inhibits the reaction [FASLG protein results in increased activity of CAPN1 protein] (PMID 23283937)
- PD 150606 inhibits the reaction [Arsenic Trioxide results in increased cleavage of CASP12 protein] (PMID 27461142)
- PD 150606 inhibits the reaction [Arsenic Trioxide results in increased cleavage of CASP3 protein] (PMID 27461142)

Effects on cell and tissue processes:
- PD 150606 inhibits the reaction [FASLG protein results in increased apoptotic process], in Heart, Myocytes, Cardiac, Cells, Cultured (PMID 23283937)
